Organism: Homo sapiens
EC: 4.1.1.35
Copies in the complex: 6

Function
Catalyzes the NAD-dependent decarboxylation of UDP-glucuronic acid to UDP-xylose. Necessary for the biosynthesis of the core tetrasaccharide in glycosaminoglycan biosynthesis.

Reactions catalysed
Uridine diphosphate glucuronic acid + NAD => Carbon dioxide + NADH + UDP-β-L-threo-pentapyranos-4-ulose
UDP-4-amino-4-deoxy-β-L-arabinopyranose + an N10-formyl-tetrahydrofolate => UDP-4-deoxy-4-formamido-β-L-arabinopyranose + Hydrogen Ion + a tetrahydrofolate

Enzyme or complex: UDP-L-Ara4N formyltransferase / UDP-GlcA C-4"-decarboxylase (UDP-glucuronic acid decarboxylase 1, UXS1, UniProt Q8NBZ7)